DFFA (DNA fragmentation factor, 45kDa, alpha polypeptide)
Signalling relations curated in SPIKE. Organism: Homo sapiens.

- Member of: DFFA/B (complex)
- Upstream: ATM regulates (effect not stated) DFFA by phosphorylation [Matsuoka 2007, PMID 17525332]
- Upstream: CASP7 inhibits (-) DFFA by proteolytic processing [Liu 1999, PMID 10318789]
- Upstream: CASP3 inhibits (-) DFFA by proteolytic processing [Liu 1997, PMID 9108473] [Enari 1998, PMID 9422506]
- Upstream: MIR145 inhibits (-) DFFA by translational regulation [Zhang 2010, PMID 20687965]
- Upstream: ATR regulates (effect not stated) DFFA by phosphorylation. Stokes et al (Comb Lab) [Stokes 2007, PMID 18077418]
- Downstream: DFFA inhibits (-) DFFB by physical interaction [McCarty 1999, PMID 10527860] [Otomo 2000, PMID 10932250]
- Interacts with: YWHAB (Y2H) [PMID 17145710]; YWHAZ (Y2H) [PMID 15324660, 17145710, 17353931]; YWHAG (Y2H) [PMID 15324660, 17145710]; YWHAQ (Y2H) [PMID 17145710]; BAK1 (Y2H) [PMID 17145710, 17353931]; MCC (Y2H) [PMID 17145710, 17353931]; CYP4B1 (Y2H) [PMID 17145710, 17353931]; NAP1L5 (Y2H) [PMID 17145710, 17353931]; HNRNPL (Y2H) [PMID 17145710, 17353931]; HERC1 (IP) [PMID 17353931]; RNF216 (Y2H) [PMID 16169070]; EWSR1 (IP) [PMID 16189514, 16713569]; CAD (IP) [PMID 17353931]; USP15 (Y2H) [PMID 17145710, 17353931]; DFFA (IP) [PMID 17353931]; DFFA (IP) [PMID 17353931]; DFFB (Y2H) [PMID 9108473, 17145710, 17353931]; EFTUD2 (Y2H) [PMID 17145710, 17353931]; NECAB2 (IP) [PMID 16189514, 16713569]; CASP3 (IP) [PMID 16189514]; STRN4 (IP) [PMID 16169070]; TMBIM4 (Y2H) [PMID 17145710, 17353931]